Rpl9: innate immunity interactions
Curated in InnateDB. Organism: Mus musculus.

- Eed physically associates with Rpl9 (physical association). coimmunoprecipitation, stem cell, embryo, PMID 24457600